Pathway figure: C/EBPB regulates signaling pathways associated with brain inflammation in AD
Paper: C/EBPβ: A transcription factor associated with the irreversible progression of Alzheimer's disease. Qing Yao, et al. CNS Neurosci Ther. 2024 Apr;30(4). PMC11033503, F1
Possible Homo sapiens genes, matched automatically to the figure's text: C3, BDKRB2, CD200R1

Caption: C/EBPβ regulates signaling pathways associated with brain inflammation in AD. C/EBPβ and astrocyte activation: After the activation of astrocytes, the expression of C/EBPβ increases and migrates to the nucleus to regulate gene expression in the nucleus as a transcription factor. C/EBPβ inhibited some ERK1/2 regulatory genes, activated P38K regulatory genes, downregulated ERK1/2 expression, and increased p38K expression, respectively, BDKRB2 expression retention and cox‐2 expression increase in astrocytes. C/EBPβ can also bind to C3, TIMP‐1, and TGF‐β1 promoters to promote their expression. C/EBPβ and microglia activation: After treatment with LPS, IL‐1β, IL‐6, or TNF‐α, C/EBPβ in microglia cells was significantly increased and its transfer to the nucleus was increased. C/EBPβ was bound to pro‐inflammatory gene promoters in a stimulatory and gene‐dependent manner to promote the expression of inflammatory genes in glia activation. iNOS, myeloperoxidase, C‐reactive protein, M‐CSF, and other promoters showed C/EBPβ‐binding sites. Inflammatory factors activate glial cells, induce the increase of C/EBPβ expression, and promote the increase of the expression of more inflammatory factors
